Delta-Notch signaling pathway
Mus musculus pathway, WikiPathways WP265
This pathway was inferred from Homo sapiens pathway WP61(r20805)] with a 94% conversion rate.
Classified as: Notch signaling pathway

There are 4 Notch receptors in humans (Notch 1-4) that bind to a family of 5 ligands (Jagged 1 and 2 and Delta-like 1-3). The Notch receptors are expressed on the cell surface as heterodimeric proteins and their ligands are also membrane-bound. Signaling through the Notch receptors is triggered by ligand-binding that induces cleavage of the extracellular domain by an ADAM family metalloprotease followed by a cleavage within the transmembrane domain by gamma secretase complex. The second cleavage leads to translocation of the cytosolic domain of Notch receptors into the nucleus. Notch proteins are important in lineage specification and stem cell maintenance. Aberrant Notch signaling has been linked to a number of malignancies including leukemias, lymphomas and carcinomas of the breast, skin, lung, cervix and kidneys.

Source: NetPath http://www.netpath.org/pathways?path_id=NetPath_3

NetPath 3; cellmap:3 - Delta-Notch Signaling Pathway.This cancer signaling pathway is available at Cancer Cell Map (http://cancer.cellmap.org) and NetPath (http://www.netpath.org) and is part of a collaborative project between the Computational Biology Center at Memorial Sloan-Kettering Cancer Center (http://cbio.mskcc.org), PandeyLab at Johns Hopkins University (http://pandeylab.igm.jhmi.edu) and Institute of Bioinformatics (http://www.ibioinformatics.org).  If you use this pathway, you must cite the Cancer Cell Map and NetPath websites until the pathway is published.

http://cancer.cellmap.org, http://www.netpath.org

Interactions (the order is not curated; it follows the arrows of the diagram):
1. Dll1 -> Dll1 (dashed line)
2. Dll1 -> Notch1
3. Notch1 is linked to Notch3
4. Notch1 -> Maml1
5. Notch1 -> Rbpj
6. Notch1 -> Fbxw7
7. Notch3 -> SNW1
8. SNW1 -> Ncor2
9. SNW1 -> Ncor1
10. Ncor2 -> Ncor2 (dashed line)
11. Ncor1 -> Ncor1 (dashed line)
12. Rbpj -> Fhl1
13. Fhl1 -> Hivep3
14. Fhl1 -> Ring1
15. Fbxw7 -> SKP1A
16. SKP1A -> Hes1
17. Hes1 is linked to D
18. Hes1 is linked to Hes1
19. Hes1 -> Hes6
20. Hes1 -> Hey2
21. Notch2 -> Notch2 (dashed line)
22. Notch2 is linked to Notch2
23. Notch4 -> Notch4 (dashed line)
24. Notch3 -> Notch3 (dashed line)
25. Notch1 -> Numbl
26. Notch1 -> Itch
27. Numbl -> Itch
28. App -> Numbl
29. App -> Numb
30. Numb -> Itch
31. Cntn1 is linked to Adam17
32. Notch1 -> Notch1 (dashed line)
33. Notch1 is linked to ICD
34. Notch1 -> Dtx1
35. ICD is linked to ICD
36. Dtx1 -> Dtx1 (dashed line)
37. Dtx1 -> Ep300
38. Ep300 is linked to Cdk2
39. Cdk2 -> Ascl1
40. Cul1 -> Fbxw7
41. Smad1 -> Ep300
42. Ep300 is linked to Rbpj
43. Ep300 -> Ncor2
44. Lef1 is linked to Dtx1
45. Lef1 -> Cdk2
46. D -> Jun
47. Mapk1 -> Tcfe2a (Tcf3)
48. Tcfe2a (Tcf3) -> Skp2
49. Mapk3 -> Tcfe2a (Tcf3)
50. Hey1 -> Zfpm1
51. 1700023B02Rik (Cirsr) is linked to 1700023B02Rik (Cirsr)
52. 1700023B02Rik (Cirsr) -> Hdac2
53. Jak2 -> Stat3
54. Nov (Ccn3) -> Notch1
55. Egfr is linked to D
56. Mfng -> Notch2
57. Mfng is linked to Lfng
58. Gsk3b -> Notch2
59. ICD is linked to Notch2
60. Smad4 -> Smad3
61. Rela -> Rela (dashed line)
62. Rela -> Ncor2
63. ICD is linked to Notch4
64. ICD is linked to Notch1
65. ICD is linked to Notch3
66. Hes5 -> Jak2
67. Trp53 -> Hes1
68. Sin3a -> Hey2
69. Translocation -> Translocation (dashed line)

Also drawn, without a connecting line: Gm15429; Aph1b; Pik3r1; Pik3r2; Ncstn; SKP1A; Gm9840 (Rbx1-ps)

Genes and proteins (84): Notch1, Notch2, Notch3, Notch4, Dll1, Dll4, Jag1, Jag2, Psen1, Psen2, Gm15429, Aph1b, Psenen, Ncstn, Adam10, Adam17, Gsk3b, Numb, Itch, App, Numbl, Pik3r1, Pik3r2, Akt1, Furin, Cntn1, Ccn3, Dtx1, Ascl1, Ep300, Trp53, Lfng, Mfng, Pofut1, Skp1, Fbxw7, Hey1, Maml2, Maml3, Maml1, Snw1, Ncor2, Ncor1, Hdac1, Cirsr, Sap30, Hdac2, Sin3a, Hes1, Stat3, Jak2, Rela, Nfkbia, Hey2, Tle1, Smad3, Smad4, Yy1, Cdk2, Lef1, Mef2c, Cul1, Skp2, Rbx1-ps, Tcf3, Mapk3, Mapk1, Wdr12, Fhl1, Ring1, Hivep3, Spen, Smad1, Hes6, Zfpm1, Magea1, Cntfr, Cntf, Hes5, Lck, Jun, Rbpj, Egf, Egfr

Diagram labels: Accession Number: NetPath 3; cellmap:3; Receptor; Ligand; Molecule in the pathway; GO->PM; PM->CY; Proteins in a complex interaction; Gamma secretase complex; PM->NU; Enzyme complex; Molecular association; (Protein-protein interaction); Reactioin through unknown mechanisms/molecules; CY->NU; Autophosphorylation; NU->CY; Acetylation; Deacetylation; Glycosylation; Methylation; Demethylation; Palmitoylation; Phosphorylation; Dephosphorylation; Proteolytic Cleavage; Sumoylation; Desumoylation; ICD; Ubiquitination; Deubiquitination; Activation; Inhibition; Recruitment; Control; Cytoplasm; Extracellular; Endosome; Endoplasmic reticulum; Golgi apparatus; Mitochondrion; Nucleus; Plasma membrane; -- ICD; Intracellular Domain